1-((1-O-octadecyl-2-O-methylglycero)phospho)-3-deoxy-myo-inositol
Rattus norvegicus, Comparative Toxicogenomics Database, MeSH C435044

Interactions in context:
- 1-((1-O-octadecyl-2-O-methylglycero)phospho)-3-deoxy-myo-inositol inhibits the reaction [4-hydroxy-2-nonenal results in increased expression of MMP2] (PMID 18805481)
- 1-((1-O-octadecyl-2-O-methylglycero)phospho)-3-deoxy-myo-inositol inhibits the reaction [Fructose results in increased expression of and results in increased activity of SLC2A5 protein] (PMID 15691865)
